References for The Phosphoinositide-interacting Protein (PIRT) Family (TC 8.A.64)
============================================================

Gao, X.F., J.F. Feng, W. Wang, Z.H. Xiang, X.J. Liu, C. Zhu, Z.X. Tang, X.Z. Dong, and C. He. (2015). Pirt reduces bladder overactivity by inhibiting purinergic receptor P2X3. Nat Commun 6: 7650.
Hilton, J.K., T. Salehpour, N.J. Sisco, P. Rath, and W.D. Van Horn. (2018). Phosphoinositide-interacting regulator of TRP (PIRT) has opposing effects on human and mouse TRPM8 ion channels. J. Biol. Chem. [Epub: Ahead of Print]
Liu, Y., Y. Wang, Y. Lou, W. Tian, and K. Que. (2021). Functional expression of TRPA1 channel, TRPV1 channel and TMEM100 in human odontoblasts. J Mol Histol. [Epub: Ahead of Print]
Pan, C., Y. Jiao, D. Kong, H. Deng, S. Xu, D. Tang, W. Yin, P. Gao, W. Yu, Y. Fan, and D. Wen. (2022). Upregulation of DRG protein TMEM100 facilitates dry-skin-induced pruritus by enhancing TRPA1 channel function. Acta Biochim Biophys Sin (Shanghai) 55: 1-13.
Sisco, N.J., C.V.M. Helsell, and W.D. Van Horn. (2019). Competitive Interactions between PIRT, the Cold Sensing Ion Channel TRPM8, and PIP Suggest a Mechanism for Regulation. Sci Rep 9: 14128.
Sisco, N.J., D.D. Luu, M. Kim, and W.D. Van Horn. (2020). PIRT the TRP Channel Regulating Protein Binds Calmodulin and Cholesterol-Like Ligands. Biomolecules 10:.
Tang M., Wu GY., Dong XZ. and Tang ZX. (2016). Phosphoinositide interacting regulator of TRP (Pirt) enhances TRPM8 channel activity in vitro via increasing channel conductance. Acta Pharmacol Sin. 37(1):98-104.